Triggering receptor expressed on myeloid cells 2 (gene TREM2, UniProt Q9NZC2, HMDBP13856); also called TREM-2, Triggering receptor expressed on monocytes 2

Organism: Homo sapiens
Specific function: Forms a receptor signaling complex with TYROBP which mediates signaling and cell activation following ligand binding (PubMed:10799849). Acts as a receptor for amyloid-beta protein 42, a cleavage product of the amyloid-beta precursor protein APP, and mediates its uptake and degradation by microglia (PubMed:27477018, PubMed:29518356). Binding to amyloid-beta 42 mediates microglial activation, proliferation, migration, apoptosis and expression of pro-inflammatory cytokines, such as IL6R and CCL3, and the anti-inflammatory cytokine ARG1 (By similarity). Acts as a receptor for lipoprotein particles such as LDL, VLDL, and HDL and for apolipoproteins such as APOA1, APOA2, APOB, APOE, APOE2, APOE3, APOE4, and CLU and enhances their uptake in microglia (PubMed:27477018). Binds phospholipids (preferably anionic lipids) such as phosphatidylserine, phosphatidylethanolamine, phosphatidylglycerol and sphingomyelin (PubMed:29794134). Regulates microglial proliferation by acting as an upstream regulator of the Wnt/beta-catenin signaling cascade (By similarity). Required for microglial phagocytosis of apoptotic neurons (PubMed:24990881). Also required for microglial activation and phagocytosis of myelin debris after neuronal injury and of neuronal synapses during synapse elimination in the developing brain (By similarity). Regulates microglial chemotaxis and process outgrowth, and also the microglial response to oxidative stress and lipopolysaccharide (By similarity). It suppresses PI3K and NF-kappa-B signaling in response to lipopolysaccharide; thus promoting phagocytosis, suppressing pro-inflammatory cytokine and nitric oxide production, inhibiting apoptosis and increasing expression of IL10 and TGFB (By similarity). During oxidative stress, it promotes anti-apoptotic NF-kappa-B signaling and ERK signaling (By similarity). Plays a role in microglial MTOR activation and metabolism (By similarity). Regulates age-related changes in microglial numbers (PubMed:29752066). Triggers activation of the immune responses in macrophages and dendritic cells (PubMed:10799849). Mediates cytokine-induced formation of multinucleated giant cells which are formed by the fusion of macrophages (By similarity). In dendritic cells, it mediates up-regulation of chemokine receptor CCR7 and dendritic cell maturation and survival (PubMed:11602640). Involved in the positive regulation of osteoclast differentiation (PubMed:12925681).
Domains: V-set (PF07686)

Pathways
Osteoclast differentiation (map04380)

Associated metabolites
Lipopolysaccharide

Gene Ontology
Biological process: innate immune response; positive regulation of protein secretion; positive regulation of calcium-mediated signaling; positive regulation of gene expression; negative regulation of apoptotic process; regulation of gene expression; humoral immune response; positive regulation of osteoclast differentiation; positive regulation of ERK1 and ERK2 cascade; positive regulation of protein phosphorylation; regulation of TOR signaling cascade; negative regulation of interleukin-1 beta production; negative regulation of tumor necrosis factor production; defense response to bacterium; positive regulation of peptidyl-tyrosine phosphorylation; positive regulation of chemotaxis; regulation of innate immune response; apoptotic cell clearance; regulation of peptidyl-tyrosine phosphorylation; cellular response to amyloid-beta; microglial cell activation; positive regulation of NIK/NF-kappaB signaling; cellular response to lipoteichoic acid; positive regulation of interleukin-10 production; phagocytosis, engulfment; positive regulation of protein localization to plasma membrane; negative regulation of autophagy; positive regulation of proteasomal protein catabolic process; positive regulation of phagocytosis, engulfment; response to ischemia; detection of lipopolysaccharide; regulation of immune response; dendritic cell differentiation; regulation of interleukin-6 production; amyloid-beta clearance; astrocyte activation; cellular response to peptidoglycan; complement-mediated synapse pruning; detection of lipoteichoic acid; detection of peptidoglycan; import into cell; microglial cell activation involved in immune response; microglial cell proliferation; negative regulation of autophagic cell death; neuroinflammatory response; osteoclast differentiation; positive regulation of amyloid-beta clearance; positive regulation of antigen processing and presentation of peptide antigen via MHC class II; positive regulation of ATP biosynthetic process; positive regulation of C-C chemokine receptor CCR7 signaling pathway; positive regulation of CAMKK-AMPK signaling cascade; positive regulation of CD40 signaling pathway; positive regulation of engulfment of apoptotic cell; positive regulation of inward rectifier potassium channel activity; positive regulation of macrophage fusion; positive regulation of microglial cell activation; positive regulation of microglial cell migration; positive regulation of mitochondrion organization; positive regulation of TOR signaling; regulation of intracellular signal transduction; regulation of macrophage inflammatory protein 1 alpha production; regulation of plasma membrane bounded cell projection organization; regulation of resting membrane potential
Cellular component: integral to membrane; plasma membrane; integral to plasma membrane; extracellular region; intrinsic component of plasma membrane; plasma membrane raft
Molecular function: beta-amyloid binding; transmembrane signaling receptor activity; phospholipid binding; apolipoprotein binding; low-density lipoprotein particle binding; lipid binding; peptidoglycan binding; protein-containing complex binding; signaling receptor activity; lipopolysaccharide binding; protein tyrosine kinase binding; scaffold protein binding; lipoteichoic acid binding; apolipoprotein A-I binding; high-density lipoprotein particle binding; lipoprotein particle binding; very-low-density lipoprotein particle binding

References
PMID 15489334, PMID 10799849, PMID 11602640, PMID 12080485, PMID 15883308, PMID 18957693, PMID 25957402, PMID 24078628, PMID 24990881, PMID 27589997, PMID 27067662, PMID 27477018, PMID 28802038, PMID 28855300, PMID 28855301, PMID 28768830, PMID 30442540, PMID 29752066, PMID 29518356, PMID 27995897, PMID 29794134, PMID 12754369, PMID 23399524, PMID 25615530, PMID 29142083